napabucasin
Homo sapiens, Comparative Toxicogenomics Database, MeSH C000621033

Napabucasin results in decreased expression of mRNA:
- ACTB, ALCAM, ALDH1A1, ATM, ATXN1, AXL, B2M, BMI1, CD24, CD34, CD44, CHEK1, CTNNB1, CXCL8, DACH1, DDR1, DNMT1, EGF, ENG, EPCAM, ERBB2, ETFA, FGFR2, FLOT2, FOXP1, GSK3B, HDAC1, HPRT1, ID1, IKBKB, ITGA2, ITGA4, ITGA6, ITGB1, JAG1, JAK2, KITLG, KLF17, LATS1, LIN28A, MAML1, MERTK, MUC1, MYC, NANOG, NFKB1, NOTCH1, NOTCH2, PECAM1, PLAUR, POU5F1, RPLP0, SIRT1, SMO, SOX2, STAT3, TAFAZZIN, TGFBR1, TWIST2, WEE1, WWC1, YAP1 (PMID 25605917)
- BIRC5, KLF4 (PMID 26899963)

Napabucasin results in decreased expression of protein:
- AXL, BIRC5, BMI1, CTNNB1, KLF4, MYC, NANOG, SOX2 (PMID 25605917)

Napabucasin results in decreased phosphorylation of protein:
- AKT1, STAT3 (PMID 38925513)

Effects on cell and tissue processes:
- napabucasin results in increased apoptotic process, in Prostate, Cell Line, Tumor (PMID 26899963)
- napabucasin results in decreased cell motility, in Prostate, Cell Line, Tumor (PMID 26899963)
- napabucasin promotes the reaction [Docetaxel results in decreased cell population proliferation], in Prostate, Cell Line, Tumor (PMID 26899963)
- napabucasin results in decreased cell population proliferation, in Pancreas, Cell Line, Tumor (PMID 25605917)
- napabucasin results in decreased cell population proliferation, in Pharynx, Cell Line, Tumor (PMID 25605917)
- napabucasin results in decreased cell population proliferation, in HCT116 Cells (PMID 25605917)
- napabucasin results in decreased cell population proliferation, in Brain, Cell Line, Tumor (PMID 25605917)
- napabucasin results in decreased cell population proliferation, in Colon, Cell Line, Tumor (PMID 25605917)
- napabucasin results in decreased cell population proliferation, in Kidney, Cell Line, Tumor (PMID 25605917)
- napabucasin results in decreased cell population proliferation, in Liver, Cell Line, Tumor (PMID 25605917)
- napabucasin results in decreased cell population proliferation, in Hep G2 Cells (PMID 25605917)
- napabucasin results in decreased cell population proliferation, in Lung, Cell Line, Tumor (PMID 25605917)
- napabucasin results in decreased cell population proliferation, in A549 Cells (PMID 25605917)
- napabucasin results in decreased cell population proliferation, in Ovary, Cell Line, Tumor (PMID 25605917)
- napabucasin results in decreased cell population proliferation, in Prostate, Cell Line, Tumor (PMID 26899963)
